Reaction: NADH + 4-guanidinobutanoate + 2 H(+) = 4-guanidinobutanal + NAD(+) + H2O
Mass and charge balanced.
Compounds:
- NADH (MNXM10; chebi:57945), C21H27N7O14P2, charge -2, SMILES NC(=O)C1=CN([C@@H]2O[C@H](COP(=O)([O-])OP(=O)([O-])OC[C@H]3O[C@@H](N4C=NC5=C4N=CN=C5N)[C@H](O)[C@@H]3O)[C@@H](O)[C@H]2O)C=CC1
- 4-guanidinobutanoate (MNXM1312; chebi:57486), C5H11N3O2, charge 0, SMILES NC(=[NH2+])NCCCC(=O)[O-]
- H(+) (MNXM1; mnx:PROTON), H, charge 1, SMILES [H+]
- 4-guanidinobutanal (MNXM1895; chebi:57854), C5H12N3O, charge 1, SMILES NC(=[NH2+])NCCCC=O
- NAD(+) (MNXM8; chebi:57540), C21H26N7O14P2, charge -1, SMILES NC(=O)C1=CC=C[N+]([C@@H]2O[C@H](COP(=O)([O-])OP(=O)([O-])OC[C@H]3O[C@@H](N4C=NC5=C4N=CN=C5N)[C@H](O)[C@@H]3O)[C@@H](O)[C@H]2O)=C1
- H2O (WATER; mnx:WATER), H2O, charge 0, SMILES [H]O[H]

The same reaction in each source database:
- BiGG: 2 H+ + Nicotinamide adenine dinucleotide - reduced + 4 Guanidinobutanoate C5H11N3O2 = H2O H2O + Nicotinamide adenine dinucleotide + 4-Guanidinobutanal
- KEGG: 4-Guanidinobutanal + NAD+ + H2O <=> 4-Guanidinobutanoate + NADH + H+
- MetaCyc: 4-guanidinobutyraldehyde + NAD+ + H2O => 4-guanidinobutanoate + NADH + 2 H+
- Rhea: 4-guanidinobutanal + NAD(+) + H2O = 4-guanidinobutanoate + NADH + 2 H(+)
- SABIO-RK: NAD+ + H2O + 4-Guanidinobutanal = NADH + H+ + 4-Guanidinobutanoate
- ModelSEED: H2O + NAD + 4-Guanidinobutanal = NADH + 2 H+ + 4-Guanidinobutanoate

Names: 4 Guanidinobutanoate; 4-guanidinobutanal:NAD+ 1-oxidoreductase; 4-Guanidinobutanal:NAD+ 1-oxidoreductase; 4-Guanidinobutanoate; 4-guanidinobutyraldehyde dehydrogenase; GBAL dehydrogenase; R03177; alpha-guanidinobutyraldehyde dehydrogenase; gamma-guanidinobutyraldehyde dehydrogenase; aldehyde dehydrogenase (NAD(+))
EC numbers: 1.2.1.3 (aldehyde dehydrogenase (NAD(+))); 1.2.1.54 (gamma-guanidinobutyraldehyde dehydrogenase)
Source identifiers: BiGG GDBTALDH, KEGG R03177, MetaCyc 1.2.1.54-RXN, Rhea 14381, SABIO-RK 3007, ModelSEED rxn02273
MetaNetX MNXR100083
